Proposed signaling pathway illustrating effects of cancer and inflammation in the kidney
Withaferin A ameliorates ovarian cancer-induced renal damage through the regulation of expression of inflammatory cytokines. Kusum Kumar, et al. J Ovarian Res. 2024;17(NA). PMC11468018, F5

The proposed signaling pathway illustrating effects of cancer and inflammation in the kidney. TRAF6 and MyD88 activation through IL-1β, TGFβ, TNFα, angiotensin II, LPS, and GDF-15 leads to the activation of transcription of renal damage-causing genes. WFA inhibits the expression of IL-1β, TNF-α, TGF-β, MyD88, and TRAF6. Figure created with Biorender

Automatic matches of the figure's words to Homo sapiens gene names (unchecked): MYD88, ZEB1, TRAF6, IRAK1, SMAD2, SMAD3, SMAD4, TRADD, TRAF2
